PAPPA2 (pappalysin 2)
Signalling relations curated in SPIKE. Organism: Homo sapiens.

Interacts with: ZNF512B (Y2H) [PMID 15231748]; SMAD4 (Y2H) [PMID 15231748]; ATF7IP (Y2H) [PMID 15231748]